Pathway figure: Representation of the betalain biosynthetic pathway in red beet
Paper: Engineered gray mold resistance, antioxidant capacity, and pigmentation in betalain-producing crops and ornamentals. Guy Polturak, et al. Proc Natl Acad Sci U S A. 2017 Aug 22;114(34):9062-9067. PMC5576821, F1

Caption: Representation of the betalain biosynthetic pathway in red beet. l-DOPA is formed from tyrosine by the cytochrome P450 enzymes CYP76AD1 or CYP76AD6. l-DOPA is then converted to cyclo-DOPA (cDOPA) or to betalamic acid, via enzymatic reactions involving CYP76AD1 or DOPA 4,5-dioxygenase (DOD), respectively. Betalamic acid next conjugates spontaneously with amino acids to form yellow betaxanthins, or with cDOPA to form betanidin, the aglycone precursor for red-violet betacyanins. Expression of the pX11 vector results mainly in production of betacyanins, while pX13 expression leads to formation of betaxanthins only, and pX12 expression directs flux toward the synthesis of both classes of pigments.
